MNXR131890: cystathionine gamma-synthase

Reaction: L-homocysteine + trisodium phosphate = O-phospho-L-homoserine + sodium sulfide (anhydrous)
Not balanced or not checked.
Compounds:
- L-homocysteine (MNXM123; chebi:58199), C4H9NO2S, charge 0, SMILES [NH3+][C@@H](CCS)C(=O)[O-]
- trisodium phosphate (MNXM161949; chebi:37583), Na3O4P, charge 0, SMILES O=P([O-])([O-])[O-].[Na+].[Na+].[Na+]
- O-phospho-L-homoserine (MNXM1334; chebi:57590), C4H8NO6P, charge -2, SMILES [NH3+][C@@H](CCOP(=O)([O-])[O-])C(=O)[O-]
- sodium sulfide (anhydrous) (MNXM161215; chebi:76208), Na2S, charge 0, SMILES [Na+].[Na+].[S-2]
EC numbers: 2.5.1.48 (cystathionine gamma-synthase)

The same reaction in each source database:
- SABIO-RK 13258: O-Phospho-L-homoserine + Sodium sulfide = L-Homocysteine + Sodium phosphate
